Organism: Burkholderia mallei (strain NCTC 10229)

Sub-pathway: (S)-dihydroorotate from bicarbonate
Step 2 of 3: Aspartate carbamoyltransferase catalytic subunit, gene pyrB (BMA10229_A2749), UniProt A2S9T2, EC 2.1.3.2
  carbamoyl phosphate + L-aspartate = N-carbamoyl-L-aspartate + phosphate + H(+) [RHEA:20013]
  Function: Catalyzes the condensation of carbamoyl phosphate and aspartate to form carbamoyl aspartate and inorganic phosphate, the committed step in the de novo pyrimidine nucleotide biosynthesis pathway.
  Evidence for the pathway: by sequence model

Sub-pathway: orotate from (S)-dihydroorotate (quinone route)
Step 1 of 1: Dihydroorotate dehydrogenase (quinone), gene pyrD (BMA10229_A0394), UniProt A2S374, EC 1.3.5.2
  (S)-dihydroorotate + a quinone = orotate + a quinol [RHEA:30187]
  Cofactors: FMN
  Location: Cell membrane; Peripheral membrane protein
  Evidence for the pathway: by sequence model

Pathway: UMP biosynthesis via de novo pathway (pyrimidine metabolism) in Burkholderia mallei (strain NCTC 10229).
